Curated chemical-gene interactions, Comparative Toxicogenomics Database (part 2 of 4)
Organism: Rattus norvegicus

- Spata7, Spdya, Spef1, Sphkap, Spink14, Spink6, Spock2, Spopl, Spred1, Spry2, Sptbn4, Srd5a2, Srek1, Srpk3, Srrm2, Ssbp2, Ssbp4, Ssh1, Ssh3, Sstr2, St8sia3, Stag1, Steap3, Stfa2l3, Stmn3, Stox2, Stra6, Sts, Stx16, Stxbp3, Styxl1, Sugt1, Sult1a1, Sult5a1, Sun1, Sun2, Supt5h, Surf1, Surf2, Swt1, Syk, Syndig1l, Syne2, Synrg, Syp, Syt17, Syt4, Szt2, Tbxt, Tab1, Tada3, Taf1d, Taok1, Tapt1, Tas2r120, Tas2r129, Tasp1, Tatdn3, Tbc1d17, Tbx6, Tceal1, Tcp11l2, Dynlt2b, Tdh, Tenm3, Tet1, Tet2, Tet3, Tex9, Tfap2a, Tfap2b, Tfap4, Tfcp2, Tfdp2, Tfpt, Tg, Tgds, Tgfb2, Thap3, Thnsl2, Thsd7a, Thumpd2, Tia1, Timeless, Timp2, Tlcd3b, Tlr12, Tm2d1, Tm4sf4, Tmc5, Tmcc3, Slc9d1, Tmeff2, Tmem106b, Tmem131, Tmem132c, Tmem145, Tmem161a, Tmem163, Tmem164, Tmem167b, Tmem169, Tmem170b, Tmem174, Tmem178b, Tmem179, Tmem216, Tmem229b, Slc35d4, Tmem260, Tmem39b, Tmem45b, Tmem59l, Tmem74, Tmem80, Tmem86b, Tmem87a, Tmod2, Tmprss11e, Tmprss9, Tnfrsf13b, Tnfrsf21, Tnfsf12, Tnk1, Tnk2, Tnr, Tnrc18, Tnrc6b, Tom1l2, Top1, Tor1aip1, Tp53inp1, Tpcn2, Tpst1, Traf6, Tram1, Tram1l1, Trh, Trib1, Trim34, Trim35, Trim39, Trim41, Trip10, Trmt1, Trmt10c, Tyw2, Trmt13, Trmt44, Trnt1 (PMID 30047161)
- Trpc1, Trpm6, Trpm7, Trpv5, Tsc22d2, Tspan4, Tspyl5, Tstd2, Ttc3, Ttc33, Ttc7a, Ttf1, Ttll1, Tubg2, Txnl4b, Tysnd1, U2surp, Ube2o, Ube4b, Ubn2, Ubr2, Ubxn6, Ucp3, Ugcg, Unc119, Uncx, Unkl, Upf2, Usf1, Usp29, Usp3, Usp51, Utf1, Uvrag, Uvssa, Vamp4, Vamp8, Veph1, Vipr1, Vipr2, Vmo1, Vom2r16, Vom2r28, Vom2r32, Vom2r41, Vom2r55, Vom2r65, Vom2r67, Vom2r72, Vom2r75, Vpreb3, Vps13a, Vps37a, Vps37d, Cfap43, Wdsub1, Wdtc1, Wfikkn1, Whr1, Wif1, Wnk2, Wwox, Xpa, Xpo4, Xpo7, Xylt2, Yjefn3, Ypel2, Ypel3, Ypel5, Ythdf1, Ptgr3, Map3k20, Zbed3, Zbed4, Zbtb10, Zbtb11, Zbtb17, Zbtb20, Zbtb37, Zbtb44, Zbtb45, Zbtb48, Zbtb49, Zbtb8a, Zbtb9, Zc3h4, Zc3h6, Zc3h7b, Zc3h8, Zc4h2, Zcchc3, Zcchc7, Zdbf2, Zdhhc1, Zdhhc5, Zfp110, Zfp12, Zfp14, Zfp142, Zfp143, Zfp148, Zfp202, Zfp251, Zfp275, Zfp277, Zfp28, Zfp280c, Zfp280d, Zfp317, Zfp322a, Zfp35, Zfp352, Zfp354a, Zfp354c, Zfp37, Zfp386, Zfp39, Zfp394, Zfp40, Zfp422, Zfp426, Zfp428, Zfp455, Zfp458, Zfp46, Zfp462, Zfp467, Zfp496, Zfp524, Zfp53, Zfp532, Zfp536, Zfp566, Zfp579, Zfp580, Zfp606, Zfp608, Zfp61, Zfp618, Zfp638, Zfp654, Zfp68, Zfp692, Zfp710, Zfp775, Zfp777, Zfp786, Zfp827, Zfp846 (PMID 30047161)
- Zfp867, Zfp868, Zfp870, Zfp874b, Zfp879, Zfp94, Zfp949, Zfp951, Zfp955a, Zfp958, Zfr, Zfr2, Zfx, Zfyve21, Zhx1, Zhx2, Zic4, Zkscan3, Zmat1, Zmiz2, Zmym3, Zmym4, Zmym6, Znfx1, Znrf2, Zpbp2, Zscan2, Zscan30, Zscan4f (PMID 30047161)
- Aatk, Acss3, Adamts1, Agtr1a, Ak8, Amh, Angptl2, Ankrd66, Anxa6, Aplnr, Apobec2, Aqp9, Atad2, Atp6ap1l, Aunip, Aurkb, Avpr2, Bcas1, Birc3, Bst1, Bub1b, C20h21orf58, C3, Cacna1b, Capsl, Casq2, Cav3, Drc12, Ccdc190, Ccn1, Ccser1, Cd44, Cdh9, Cdkn1c, Ceacam6, Cfap43, Cfap45, Cfap73, Cfap77, Chaf1b, Chml, Chn2, Chrm3, Cidea, Clcf1, Cldn2, Coch, Col3a1, Colec12, Csap1, Csrp2, Cst6, Ctse, Cyb561, Cyp4v3, Ddit4, Defb25, Depp1, Dnah2, Dnai3, Dnali1, Dtl, Dydc2, E2f1, Ebpl, Efcab10, Efhc1, Efhc2, Ephb1, Etfbkmt, Fam161a, Sack1f, Sack1h, Fbln2, Fbp2, Fbxl13, Fhip1a, Fmn1, Fosl2, Foxj1, Fras1, Fscn2, Fxyd7, Gab1, Gadd45g, Gal3st1, Gask1b, Gbp5, Gcnt2, Gfm2, Gfpt2, Gins3, Gjd2, Gng14, Gpc1, Gpihbp1, Gpr6, Grid2ip, Grik4, Grm1, H1f2, Haus4, HBA1, Hba-a1, Hcrt, Hfe, Hs3st6, Hsbp1l1, Hsd17b13, Htr1f, Htr2a, Hyal1, Hydin, Ifi44, Drc9, Itln1, Kcne2, Kcnk16, Kcnk5, Kdr, Klc3, Klhl14, Knl1, Krt18, Krt8, Krtap4-3, Large2, Lcat, Lhb, Liat1, Lmx1a, Lrrc34, Lrrc36, Lrrc46, Lrrc71, Mab21l2, Mdfic, Mdk, Mefv, Meig1, Mgat4c, Mlf1, Mmp14, Mns1, Morn5, Mospd1, Mospd2, Mphosph8, Mr1, Mrm1 (PMID 25825206)
- Mrpl18, Msn, Msx1, Mtmr10, Myadm, Myo15b, Nectin3, Nmbr, Nptxr, Nr1i2, Nr4a2, Nr4a3, Nrap, Nrg1, Nt5dc2, Nt5dc3, Oacyl, Oas1h, Obsl1, Olfml2b, Or5bb12, Pax4, Pcgf3, Pdlim2, Pdp2, Phactr2, Pid1, Pierce1, Pigb, Pla2g5, Plcd4, Plce1, Plscr1, Polr3g, Ppp1r12b, Ppp1r14c, Proca1, Pros1, Prr32, Prss36, Prss39, Pxylp1, Rabgap1, Ramp3, Rasgef1c, Rasgrp3, Rassf3, Rgs1, Rhoxf12, Ribc2, Rims3, Rlbp1, Rnase12, Ropn1l, Rsph1, Rspo3, RT1-Bb, Rtkn2, Rxfp1, S100a4, Samd9, Scgb1c1, Sdf2l1, Sema5a, Serpinf1, Sh3d19, Siae, Sik1, Sik3, Slc12a4, Slc22a8, Slc24a4, Slc38a3, Slc41a2, Slc7a11, Slco5a1, Smim5, Sned1, Socs2, Sox8, Spa17, Spaca9, Spag6, Spock1, Stpg1, Stpg4, Sulf2, Sv2b, T2, Tap2, Tekt2, Tent5a, Tes, Tgfa, Thbs2, Tigar, Tmem116, Togaram2, Top2a, Tp73, Trim59, Trpc7, Trpv4, Tsnaxip1, Tspo, Ttc12, Ttll3, Ucp2, Unc5d, Usp43, Vegfc, Vom2r34, Wdr20, Wnt7a, Wnt9a, Zdhhc9, Znrd1as1 (PMID 25825206)
- Acot1, Ajuba, Aldh1l1, Aldoa, Ano5, Aplp2, Arsa, Bmper, C1r, C20h6orf89, Ccdc102a, Cfap263, Ccdc80, Ccs, Celsr1, Cfap52, Chrdl1, Cimip2b, Cln6, Cnpy2, Col12a1, Col2a1, Col4a6, Col8a2, Comt, Crat, Crb1, Cyp46a1, Dag1, Dcakd, Dhrs3, Dynlrb2, E2f6, Eomes, Eppk1, Ezr, Entrep1, Fam53a, Fbxl3, Fermt2, Fhod3, Galm, Glb1l, Glg1, Gli3, Glis3, Glul, Gpc4, Hepacam, Hes1, Hykk, Idh2, Idua, Inhbb, Iqgap2, Itprip, Kif6, Krcc1, Kti12, Lgals3bp, Lman1, Loxl1, Ltbp3, Megf10, Myo1e, Myo7a, Nfe2l2, Ninj1, Nog, Nucb1, P2rx4, Pacrg, Pde3a, Pde5a, Pdlim5, Pdpn, Pgm1, Phgdh, Pkd2, Plcb3, Pld2, Pltp, Pomt1, Prdm16, Prex1, Psme1-ps1, Ptgfrn, Rnf43, Scrn2, Sdc2, Shroom3, Slc16a2, Slc5a5, Smpd2, Snx7, Sorbs3, Sox21, Sox9, Spart, Srebf1, Sumf2, Timp1, Tlr6, Tmed4, Tmem132b, Tmem165, Tnfrsf1a, Tshr, Tspan33, Txndc5, Use1, Vangl1, Vangl2, Wwc1, Zfp36l1, Zfp423, Zic5 (PMID 36843608)
- Acsl4, Amigo3, Arhgef2, Arx, Baiap2, Barhl2, Bcan, Cdon, Cntn2, Creb1, Cxcr4, Dab2ip, Dapk3, Dll4, Egf, Epha5, Epha7, Fes, Fgf13, Fzd9, Hes5, Id2, Igf1, Insr, Kdm2b, Lhx5, Mas1, Ndel1, Neurod6, Numbl, Rita1, Ror2, Shh, Slc6a4, Tfap2c, Th, Tlr2, Vsx1, Wdpcp, Wnt7b, Wnt8b (PMID 33150595)
- Agr2, Amelx, Arl10, Bet1l, Bmp6, Brd2, Cdk14, Cldn11, Clint1, Dbt, Dmrt2, Dsc1, Flt3, Gata3, Gja5, Ldhal6b, Lonp1, Lrfn5, Mcpt8l2, Pbsn, Rad23b, Reps1, Six1, Tektl1, Wnk1, Yipf3, Zeb2 (PMID 22504374)
- Araf, Atp5pb, Calm1, Cox7a2l, Csad, Eef1a1, Eef2, Grk4, Krt10, Mapk9, Mbp, Nek6, Nherf1, Pcp2, Rab5c, Rpl21, Rpl37a-ps1, Rps9, Sparcl1, Stmn1, Tspan5, Tubb5, Ywhae (PMID 18077114)
- Cdo1, Ctsb, Mir224, Mir487b, Mir7-2, Smad4, Tgfbr3 (PMID 39441382)
- Ifng, Il10, Lep, Mmp2, Mmp9, Nos2, Tlr4 (PMID 24534949)
- Agtpbp1, Cpt1c, Dbh, Pacsin1, Ppfia3 (PMID 37926403)
- Cat, Cebpb (PMID 26459835)
- Hmox1, Xbp1 (PMID 36038036)
- Myh6, Thrsp (PMID 25060363)
- Thra, Thrb (PMID 23921912)
- Bdnf (PMID 35869475)
- Ctnnb1 (PMID 34234489)
- Iyd (PMID 30814441)
- Kiss1 (PMID 27902923)
- Ngf (PMID 26606422)
- Pnoc (PMID 30085217)
- Prl3d1 (PMID 25499719)
- Sirt1 (PMID 34609722)
- Tpt1 (PMID 31885695)

The compound results in increased expression of mRNA:
- 4933416E14Rikl, A2m, A2ml1, Aard, Abca8a, Abcb1b, Abcc2, Abcc6, Abhd17c, Abr, Abtb2, Acads, Acbd7, Acot1, Acot2, Acot4, Acot5, Acsm1, Actc1, Actg1, Acvr2a, Acvr2b, Ada, Adam2, Adam9, Adamts12, Adamts18, Adamts19, Adamts3, Adamts5, Adamts7, Adamts9, Adamtsl1, Adamtsl3, Adcy8, Add2, Adgrb3, Adgrf4, Adgrg1, Adgrg2, Adgrl2, Adissp, Afdn, Ago4, Agrn, Agtr1a, Ahrr, Aifm2, Ak5, Akap13, Akap14, Akap3, Akna, Akr1b7, Akr1c14, Akr1c3, Aldh1a7, Aldh1l2, Aldh3a1, Aldh9a1, Alk, Alkbh6, Amz1, Angpt1, Angptl4, Ank2, Ankra2, Ankrd1, Ankrd6, Ankrd66, Anks1a, Anp32e, Antxr1, Anxa1, Aox4, Ap4m1, Apaf1, Apbb1ip, Apcdd1, Aplf, Apoc1, Apoc4, Apol9a, Areg, Arf4, Arfgap3, Arg2, Arhgap11a, Arhgap25, Arhgap8, Arhgdig, Arhgef39, Arhgef5, Arid3c, Arl10, Arl11, Arl15, Arl6, Armc3, Armcx2, Armcx6, Armh1, Arnt2, Arpp21, Arrdc4, Arx, Asb12, Asb14, Asb5, Ascl1, Ascl2, Asf1b, Asic2, Aspm, Atat1, Atf1, Atf3, Atic, Atoh1, Atp13a5, Atp23, Atp2a3, Atp2b4, Atp6ap2, Atp7b, Aurka, Aurkb, Auts2, B3galnt1, B3galt2, B3gnt7, B3gnt9, B4galnt4, B9d2, Bach2, Baiap2l2, Bard1, Barhl1, Basp1, Baz1a, Baz2b, Bbc3, Bbox1, Bbs1, Bbs9, Bcat2, Bclaf3, Bend5, Bex4, Bfsp1 (PMID 24780913)
- Bgn, Bhlha15, Bhlhe22, Bhmt, Bicd2, Bid, Bik, Birc5, Blvra, Bmerb1, Bmp7, Bmper, Brip1, Btbd16, Btbd9, Btg1, Btg2, Btg3, Btg4, Bub1, Bub1b, Bzw2, C11h21orf91, C18h5orf46, Clmb, C1galt1c1-ps1, C1h19orf81, C1h9orf85, C1ql1, C1qtnf3, C2cd2l, C2cd4c, C5h6orf163, C7h22orf23, C8b, C8h11orf65, Cabyr, Cacng6, Cacng8, Cadm1, Cage1, Calb1, Calca, Calcrl, Calhm3, Calml4, Caln1, Calr4, Caly, Camk1, Camk2d, Camp, Capn3, Capns2, Capsl, Carhsp1, Carmil1, Cask, Casp2, Castor2, Catsperg, Cav1, Cav3, Cbfb, Cbln1, Cbr1, Cbr3, Cbx2, Ccdc116, Ccdc121, Drc7, Ccdc138, Ccdc148, Ccdc150, Ccdc162, Ccdc24, Ccdc33, Ccdc34, Ccdc39, Ccdc61, Cckbr, Ccl11, Ccl2, Ccl21, Ccl26, Ccl3, Ccn1, Ccn3, Ccna2, Ccnb1, Ccnb2, Ccnd2, Ccnf, Cd1d1, Cd200, Cd24, Cd247, Cd276, Cd40, Cd44, Cd46, Cd47, Cd48, Cd53, Cd55, Cd5l, Cd68, Cd8b, Cd99l2, Cdc20, Cdc42ep3, Cdc42ep5, Cdc45, Cdca2, Cdca3, Cdca7, Cdca7l, Cdh10, Cdh13, Cdh2, Cdh3, Cdh4, Cdhr1, Cdhr5, Cdk1, Cdk2, Cdk4, Cdkl1, Cdo1, Cdt1, Celf3, Celf4, Celf6, Cemip, Cemip2, Cenpa, Cenpf, Cenpi, Cenpm, Cenpo, Cenpq, Cenpw, Cep162, Cep70, Cep72, Ces5a, Cetn4, Cfap45, Cfap77, Cfap90, Cfap96 (PMID 24780913)
- Cfb, Cfd, Cfl2, Cflar, Cgas, Chaf1b, Chdh, Chek1, Chek2, Chodl, Chrna4, Chrna7, Chrnb1, Chrne, Chsy1, Chtf18, Cidea, Cilk1, Cilp2, Cimip2c, Cirbp, Cited2, Ckap2, Ckap4, Cks1b, Cks2, Clcc1, Clcnka, Clcnkb, Cldn1, Cldn3, Clec4a, Clec4a1, Clic1, Clip2, Clmp, Clspn, Clxn, Cmip, Cmtm3, Cndp1, Cnga1, Cnih2, Cnn3, Cnr1, Cntn5, Cntnap4, Coch, Col12a1, Col14a1, Col22a1, Col23a1, Col26a1, Col4a5, Col5a2, Col5a3, Colq, Cort, Cotl1, Cox6a2, Cp, Cpne6, Cpne7, Cpne8, Cpxm2, Crabp1, Crhbp, Crip2, Crisp1, Crmp1, Crot, Crtap, Crybg2, Cryga, Crym, Csf1, Csf1r, Csk, Csmd1, Cspg4, Cstf2, Ctf1, Cth, Ctnnb1, Ctnnd1, Ctsk, Ctxn1, Cxadr, Cxadrl1, Cxcl1, Cxcl12, Cxcl17, Cxcr4, Cxxc4, Cyb5r2, Cybrd1, Cyp2c11, Cyp2d1, Cyp2d5, Cyp4x1, Dact1, Dap, Dapp1, Dbf4, Dbn1, Dcaf12l1, Dcaf7, Dcakd, Dcc, Dcdc2a, Dchs1, Dclk1, Dclk2, Dctd, Dctpp1, Dcx, Ddah1, Ddah2, Ddx43, Ddx60, Defb24, Dek, Dennd2d, Dennd3, Depdc1, Depdc1b, Dgkg, Dhh, Dhrs4, Dhx58, Diaph3, Dkk1, Dleu7, Dlgap5, Dlk2, Dll1, Dll3, Dlx1, Dlx5, Dmbx1, Dmgdh, Dnaaf1, Dnaaf11, Dnaaf4, Dnah2, Dnah9, Dnai1, Dnajb3, Dnase1, Dnmt3b (PMID 24780913)
- Doc2a, Doc2b, Dock11, Dock8, Dok4, Dok6, Dpp4, Dpyd, Dpysl3, Dpysl5, Drc3, Drgx, Dsc2, Dscaml1, Dscc1, Dsn1, Dtx4, Duox1, Duox2, Dusp13b, Dusp26, Dusp5, Dut, Dydc2, Dynlt1, Dyrk2, Dyrk3, E2f1, Eci1, Ednra, Eef1a1, Eef2k, Eepd1, Efcab10, Drc8, Efemp1, Efna2, Efnb1, Efnb3, Efs, Egfem1, Egfl6, Egfr, Eif4ebp2, Elavl2, Emilin1, Enkur, Enpp3, Entpd2, Epc1, Epcam, Epgn, Ephb3, Epsti1, Eras, Erbb2, Erbb4, Erc2, Erp27, Espl1, Etv1, Etv4, Exo1, Ezh2, F10, F2, F2r, Fabp5, Fabp7, Fads3, Faim, Fam110a, Fam110d, Timcc, Fam161a, Fam163a, Fam167a, Fam171a1, Mims2, Fam227a, Fam72a, Fam89a, Fancd2, Fancl, Fank1, Farp1, Fat4, Fbln1, Fbln2, Fbln5, Fbp2, Fbxo10, Fbxo36, Fbxo5, Fcgr1a, Fcgr2a, Fcgr2b, Fchsd1, Fchsd2, Fcna, Fcrl1, Fermt1, Fezf2, Ffar3, Ffar4, Fgf13, Fgf21, Fgf22, Fgfbp3, Fgg, Fhl1, Fibcd1, Fign, Fkbp10, Fkbp11, Flacc1, Fli1, Fmod, Fnbp1l, Fosl1, Foxm1, Foxo6, Frmd4a, Fscn2, Fsip1, Ftl1, Fundc1, Fuz, Fxyd6, Fzd2, G3bp1, Gab1, Gabra3, Gabra5, Gabrb1, Gad1, Galnt4, Gap43, Garin5a, Gbp2, Gck, Gcnt1, Myzap, Gda, Gdf5, Gdpd2, Gen1, Gfap, Gfra3, Gfra4 (PMID 24780913)
- Gfral, Ggt5, Gins1, Gins2, Gins3, Gipr, Gja5, Gjc1, Gjb5, Gjd2, Gkn2, Glce, Gldc, Glis2, Glmn, Glra3, Gnai1, Gnai2, Gnal, Gnas, Gnat1, Gnb4, Gng10, Gng2, Gnrhr, Gpc2, Gpc3, Gpc4, Gpm6a, Gpnmb, Gpr143, Gpr149, Gpr161, Gpr20, Gpr27, Gpr34, Gpr39, Gpr6, Gprasp1, Gprasp3, Gprin1, Gprin3, Gpsm2, Gramd1c, Gramd4, Grb14, Greb1l, Gria2, Grid2ip, Grik1, Grik2, Grik3, Grin2b, Grin3a, Grip1, Grm5, Grm6, Grm8, Grn, Grp, Grxcr1, Gsdma, Gsdme, Gsta3, Gsta4, Gsta5, Gtsf2, Gucy1a1, Gys2, Gzmm, H1f10, H2ac20, H2ac25, H2ac4, H2aj, H2ax, H2bc21, H2bc27, H3c10, Hap1, Hapln1, Has2, Haspin, Haus1, Haus7, Hbegf, Hcn4, Hcrtr1, Hcrtr2, Hdac9, Hebp1, Heca, Hells, Henmt1, Heph, Hes1, Hes5, Hes6, Hexd, Hey2, Hfm1, Hic1, Hic2, Hist1h2af, hist1h2ail2, Hist1h2an, Hist3h2ba, Hivep1, Hivep3, Hmgb2, Hmgb3, Hmgn1, Hmgn2, Hmgn5b, Hnrnpa1, Hnrnpab, Hnrnph1, Hnrnpr, Hook2, Hp, Hpcal4, Hpgd, Hpgds, Hrk, Hs3st5, Hs3st6, Hs6st2, Hsd11b2, Hspa2, Hspb3, Htr2a, Htr2c, Htr3a, Htr7, Htra4, Hyi, Icam5, Id3, Idh1, Idua, Ier5l, Ifi44, Ifih1, Ifitm3, Ifitm3-ps2, Ift122, Igbp1b, Igf1, Igfbp2, Igfbp5 (PMID 24780913)
- Igfbpl1, Igsf10, Igsf3, Igsf9, Il16, Il17re, Il1b, Il33, Il4r, Ilf3, Impa2, Impact, Inava, Inhbb, Insm1, Ints7, Iqank1, Iqgap3, Irf7, Irf9, Irgm, Irgq, Irx1, Irx2, Isg15, Isoc1, Itga8, Itgb4, Itpr2, Izumo1, Jade1, Jpt1, Jpt2, Junb, Kalrn, Kazald1, Kcnb2, Kcnd1, Kcnd3, Kcne5, Kcng3, Kcnh6, Kcnj1, Kcnj6, Kcnk10, Kcnk13, Kcnk15, Kcnk3, Kcnk5, Kcnmb2, Kcnn1, Kcnq3, Kcnq5, Kcnrg, Kcnt2, Kctd4, Kdm2b, Khdrbs1, Kiaa0319, Kiaa1328, Kif11, Kif18a, Kif18b, Kif20a, Kif22, Kif4a, Kif7, Kifc1, Kirrel3, Kiss1r, Kit, Klf10, Klf11, Klf14, Klf16, Klhdc8b, Klhl13, Klhl14, Klhl35, Klhl38, Klhl41, Klhl7, Klk1b3, Klk1c10, Klk7, Knl1, Knstrn, Kntc1, Kpna2, Krt1, Krt13, Krt18, Krt19, Krt27, Krt7, L1cam, Lama1, Lamc2, Lats2, Lca5l, Lce1f, Lck, Lcn12, Ldb2, Lemd1, Leprot, Lgals3, Lgals3bp, Lgr5, Lhx2, Lhx6, Limk2, Lims1, Linc00176, Lingo1, Lix1l, Lmnb1, Lmnb2, Lmo4, Lnx2, Loxl1, Lpar2, Lpar4, Lpcat1, Lpl, Lrp1b, Lrp4, Lrr1, Lrrc17, Lrrc2, Lrrc3, Lrrc34, Lrrc39, Lrrc43, Lrrc7, Lrrc9, Lrrn3, Lsr, Ltb, Ltk, Lum, Lvrn, Ly6g6c, Ly6h, Ly86, Lypd1, Lypd2, Lypla1, Lyve1, Lyz2 (PMID 24780913)
- Lzts1, Macroh2a2, Mad2l1, Mad2l2, Madcam1, Mafk, Maged2, Magee2, Mageh1, Magel2, Magi3, Mak, Mall, Mamdc2, Mamstr, Man1a1, Man2a1, Map1b, Map3k1, Map3k15, Map3k9, Map4k4, Mapk15, Mapk3, Mapk7, Mapre1, Marchf1, Marchf4, Marcks, Marcksl1, Masp1, Matn4, Mboat1, Mc4r, Mcm10, Mcm2, Mcm3, Mcm5, Mcm6, Mcm7, Saxo6, Mefv, Mei4, Meig1, Meis1, Melk, Meox2, Mest, Met, Mettl9, Mex3a, Mex3b, Mex3d, Mfap2, Mfap4, Mfge8, Mfng, Mgat4c, Mgat5b, Mgmt, Mgst1, Mgst2, Mical1, Mid1, Minar2, Mis18a, Mis18bp1, Mkrn3, Mllt11, Mllt3, Mmp12, Mmp14, Mmp16, Mms22l, Mnd1, Mns1, Morc1, Morn1, Mospd2, Moxd1, Mpped1, Mpzl1, Mrap2, Mrgpre, Mrnip, Mrs2, Ms4a6a, Ms4a6b, Ms4a6bl1, Ms4a8, Msantd1, Msantd3, Msgn1, Msln, Msn, Mt1a, Mt4, Mtbp, Mthfd2l, Mtss1, Mturn, Muc1, Muc19, Mx1, Mxd3, Mybl2, Myc, Mycl, Mycn, Myh1, Myh3, Myh4, Myh7, Myh8, Myl1, Myl3, Myo16, Myo1b, Myo5b, Myo7a, Myoc, Myog, Myt1, Mzf1, N4bp2, N4bp3, Nadk2, Nags, Nasp, Nav3, Ncam1, Ncapd2, Ncaph, Nckap5, Ndc80, Nde1, Ndn, Ndst3, Ndst4, Necab1, Necab2, Necab3, Nectin2, Nectin3, Nedd1, Nedd9, Negr1, Neil3, Nek6, Neo1 (PMID 24780913)
- Neto1, Neurl2, Neurod1, Nexmif, Nfam1, Nfatc4, Nfia, Nfkbie, Nfya, Nhlh1, Nhlh2, Nhsl1, Nhsl3, Nicol1, Nid1, Ninj1, Nipsnap3b, Nkain3, Nkpd1, Nln, Nmb, Nmbr, Nmral1, Nnat, Nnmt, Nol4, Nos1, Notch1, Noxred1, Npas4, Npb, Npl, Nppc, Npr3, Nptx2, Nptxr, Npw, Npy1r, Npy5r, Nr1i2, Nr2f1, Nr4a3, Nrcam, Nrg1, Nrl, Nrm, Nrsn2, Nsd2, Nsg2, Nsl1, Nsun6, Nt5dc2, Ntn3, Ntrk2, Nts, Ntsr1, Nucb2, Nuf2, Numbl, Nusap1, Nxnl2, Nxph3, Nxph4, Nyap1, Oacyl, Oas1a, Oas1i, Oas1k, Oasl2, Oc90, Ocln, Odad2, Odc1, Ofd1, Ogfod3, Ogg1, Ogn, Oit3, Olfm2, Olfml3, Onecut2, Oprk1, Oprl1, Or10s1, Or4c103, Or52z12, Or5a3, Or5b100, Or5h27b, Or5p6b, Or8b1d, Or8g34b, Orc1, Orc6, Osbpl10, Otof, Otog, Otop2, Otor, Otud1, Ovol1, Ovol2, P2rx2, P2ry10b, P3h4, Pa2g4, Pabpc4, Pabpc4l, Pacs1, Padi4, Pafah1b3, Pak3, Pak4, Pak6, Pard3b, Pard6g, Patz1, Pax6, Pbk, Pcbd1, Pcdh17, Pcdh18, Pcdh19, Pcdh8, Pcdha3, Pcdhb5, Pcdhb8, Pcdhgc3, Pced1b, Pck2, Pclaf, Pcsk1, Pcsk5, Pcsk9, Pde12, Pde1b, Pde3b, Pde6h, Pdgfb, Pdgfc, Pdgfra, Pdia2, Pdia5, Pdpn, Pdzrn3, Pdzrn4, Peli1, Perp, Pex3, Pfkfb1 (PMID 24780913)
- Pfkl, Pfn3, Pgbd2, Pgm2l1, Pgrmc1, Phactr1, Phf13, Phlda1, Pi16, Pianp, Pierce1, Pih1d2, Pik3cd, Pimreg, Pipox, Pkia, Pkib, Pkmyt1, Plat, Plcb1, Plcb2, Plcg2, Plcxd3, Pld4, Plekha4, Plin2, Plin5, Plk1, Plk3, Plk4, Plod2, Plp2, Plpp5, Plppr1, Plppr3, Plscr1, Plxdc2, Plxna3, Plxnb2, Pmf1, Pnck, Pnma2, Pnma3, Pnn, Pnpla1, Pnpla3, Pnrc2, Poc1a, Pofut1, Pola2, Pole, Pole4, Polr1g, Polr2h, Pom121l2, Popdc1, Popdc2, Postn, Pou3f2, Ppat, Ppfibp1, Ppic, Ppih, Ppil2, Ppp1cb, Ppp1r14b, Ppp1r14bl, Ppp1r17, Ppp1r18, Ppp1r1a, Ppp1r3b, Ppp2r2b, Ppp2r3a, Prb1, Prc1, Prelid2, Prickle2, Prkar2b, Prkcg, Prkd3, Prkg2, Prkn, Prkra, Prlr, Prmt2, Prnd, Prokr2, Prph, Prr12, Prr15, Prr7, Prrg4, Prrt4, Prss35, Prune1, Psme1, Psrc1, Pstpip1, Pter, Ptger2, Ptger3, Pth1r, Pth2r, Ptk7, Ptma, Ptn, Ptp4a1, Ptpn18, Ptpn5, Ptprc, Ptprh, Ptprk, Ptpro, Ptprs, Ptprt, Ptprz1, Pttg1, Ptx3, Pwwp3b, Pxdc1, Pycr1, Qpct, Qrfpr, Qser1, Rab11a, Rab20, Rab29, Rab38, Rab3d, Rab9b, Rac2, Rac3, Racgap1, Rai2, Ralgps2, Ranbp1, Rasal1, Rasgef1c, Rassf6, Raver2, Rbl1, Rbm11, Rbm22, Rbm3, Rbms3, Rbmx, Rcc2, Rcn1, Rcor2, Rdm1 (PMID 24780913)
- Recql4, Reln, Rem1, Rem2, Rep15, Resp18, Rfc3, Rflna, Rflnb, Rftn1, Rfx3, Rfx5, RGD1309362, Rgs12, Rgs14, Rgs17, Rgs19, Rgs9, Rhbdf1, Rhbdl1, Rhbg, Rhobtb3, Rhoq, Rhov, Riox2, Ripor2, Rnase11, Rnd3, Rnf125, Rnf138l1, Rnf180, Rnf2, Rnf217, Rnls, Robo1, Robo2, Rock1, Ror2, Rp2, Rplp2, Rpl10a-ps1, Rpl15, Rpl22, Rpl27a, Rpl3l, Rplp0, Rpp25, Rprm, Rprml, Rps12l4, Rps13, Rps19, Rps4x, Rps6ka2, Rps6ka6, Rps9, Rpsa, Rrad, Rrm2, Rsph10b, Rsph14, Rsph9, RT1-M5, RT1-T18, Rtbdn, Rtkn2, Rtp4, Runx1t1, Rxfp1, Rxrg, S100a10, S100a11, S100a3, S100a8, S100a9, Sall1, Samd11, Samd14, Samd9, Sass6, Satb2, Saxo2, Sbf2, Sbspon, Scaper, Scgn, Scml4, Scn11a, Scn3a, Scn3b, Sdc2, Sdc3, Sdr39u1, Sec14l3, Selenoh, Sema3b, Sema3d, Sema4f, Sema4g, Sema5b, Sema6c, Septin10, Septin6, Septin9, Serf1, Serinc2, Serinc4, Serpina1, Serpini1, Sertad3, Sez6, Sfrp1, Sfrp2, Sfxn1, Sgsm2, Sh2d3c, Sh3bgrl, Sh3bp2, Sh3bp4, Sh3gl3, Sh3kbp1, Sh3yl1, Shb, Shcbp1, Shisal2b, Shmt1, Shroom3, Sik1, Sin3b, Sinhcaf, Ska1, Ska2, Sla, Slbp, Slc10a4, Slc12a7, Slc14a1, Slc15a5, Slc16a2, Slc1a4, Slc1a6, Slc22a12, Slc24a1, Slc25a24, Slc25a27, Slc25a34, Slc26a3, Slc26a4, Slc27a2, Slc27a3, Slc27a5 (PMID 24780913)
- Slc2a12, Slc2a9, Slc30a10, Slc30a2, Slc35c2, Slc35d3, Slc35f1, Slc35f2, Slc35f5, Slc38a4, Slc38a5, Slc39a6, Slc43a3, Slc51b, Slc5a3, Slc5a7, Slc6a5, Slc6a6, Slc6a7, Slc7a1, Slc7a11, Slc7a3, Slc7a5, Slco1c1, Slco4a1, Slfn9, Slit1, Slitrk3, Slitrk5, Sln, Smad5, Smarca1, Smarcal1, Smarcc1, Smarcd3, Smarce1, Smim17, Smoc2, Smpd3, Smpd4, Smpd5, Sms, Sncaip, Snrpa, Snrpb2, Snrpf, Sntb1, Socs7, Sorbs2, Sorcs1, Sort1, Sostdc1, Sowahc, Sox11, Sox14, Sox7, Spag11b, Spag16, Spag4, Spata24, Spata3, Spats1, Spats2l, Spc25, Spef1, Spef2, Spetex2f, Spindoc, Spint2, Spmip6, Spry1, Spsb4, Srpx, Srsf1, Srsf2, Srsf3, Ssbp2, Ssc5d, Ssmem1, Sspo, Sst, Sstr1, St14, St3gal1, St6galnac5, Stk32b, Stmn1, Stmn2, Ston2, Stpg1, Stra6, Stx7, Styxl1, Sult2b1, Suv39h1, Svbp, Swap70, Syn3, Sync, Syne2, Syt16, Syt17, Syt5, Syt6, Sytl5, T2, Tac1, Tacc3, Tacr3, Tacstd2, Tafa4, Tanc2, Tap1, Tasl, Tax1bp3, Tbx4, Tceal1, Tceal9, Tcerg1l, Tcf15, Tcf19, Tcf3, Tcp11, Tead1, Tead2, Tec, Tekt5, Tenm2, Tenm3, Tenm4, Terf1, Terf2ip, Tes, Tesmin, Tex26, Tfap2a, Tfcp2, Tgap1, Tgfb1, Tgfb2, Tgif1, Tgif2, Thbs4, Alyref, Thra, Ticrr, Timeless, Timp2, Tipin, Tk1 (PMID 24780913)
- Tlcd3a, Tle4, Tlr7, Tlx3, Tmbim7, Tmeff1, Tmem100, Tmem106c, Tmem107, Tmem130, Tmem150c, Tmem164, Tmem255b, Tmem270, Tmem35a, Tmem53, Tmem74, Tmem74b, Tmem82, Tmem86a, Tmie, Tmsb10, Tmsb15b2, Tmsb4x, Tmtc2, Tnc, Tnfaip6, Tnfrsf11b, Tnfrsf1b, Tnfsf13b, Tnfsf15, Tnfsf4, Tnn, Tnni3, Tnni3k, Tnnt3, Tnp2, Togaram2, Tonsl, Top2a, Tox, Tp53, Tp53i11, Tpt1, Tpx2, Trafd1, Traip, Trank1, Trerf1, Trex1, Trh, Trhr, Trib2, Trim5, Trim50, Trip13, Troap, Trpc5, Trpc6, Trpc7, Trpv1, Trpv2, Tsc2, Tshz1, Tslp, Tspan1, Tspan6, Ttc22, Ttc29, Ttc36, Ttc6, Ttc9c, Ttk, Ttll2, Ttll9, Ttpa, Tuba1b, Tuba1c, Tubb2b, Tubb3, Tubb5, Tubb6, Tusc3, Twist1, Txlnb, Txnip, Txnrd3, Uba1y, Ube2c, Ube2e3, Ube2t, Uchl1, Ulk4, Unc119, Unc5c, Usp11, Usp18, Usp43, Usp51, Uvssa, Vangl2, Vash2, Vat1, Vav1, Vcan, Vegfc, Vgf, Vip, Vipr1, Vom1r24, Vom1r73, Vom1r77, Vom2r24, Vopp1, Vstm2a, Vstm2b, Vwa3a, Vwa3b, Vwa5al1, Vwa5b1, Vwc2l, Vxn, Wdhd1, Wdr25, Wdr6, Wdsub1, Wfdc2, Wfdc6b, Wnt11, Wnt7a, Wtip, Xkr4, Xrra1, Ybx1, Zap70, Zbbx, Zbed3, Zbed4, Chchd2l2, Zbtb10, Zbtb12, Zbtb39, Zbtb6, Zbtb8a, Zc3h13, Zcchc12, Zcwpw1, Zdhhc2, Zdhhc22, Zfhx4 (PMID 24780913)
- Zfp184, Zfp202, Zfp286a, Zfp316, Zfp36l1, Zfp36l2, Zfp483, Zfp575, Zfp608, Zfp667, Zfp711, Zfp786, Zfp791, Zfp853, Zfp9, Zfp90, Zfpm2, Zfta, Zic4, Zkscan2, Zmym3, Zmynd12, Zmynd8, Znrf2, Zscan2, Zwilch (PMID 24780913)
- Aaas, Aar2, Abcc4, Abce1, Abcf2, Abhd10, Abi3, Acad9, Acadl, Acbd3, Acer3, Acly, Aco1, Acp2, Acp5, Actb, Actg2, Actl6a, Actn1, Actr1b, Actr2, Acy1, Adamts1, Adamts10, Adamtsl2, Adarb1, Adcy4, Ado, Adora1, Adora2a, Adora2b, Adpgk, Adra1d, Aebp1, Afap1l2, Afg3l1, Agfg1, Agpat5, Ahcyl2, Aida, Aif1, Aif1l, Ak2, Ak6, Akirin1, Akr7a3, Akt1, Alas1, Aldh16a1, Aldh5a1, Aldh7a1, Alg1, Alg5, Alg6, Alg8, Amdhd2, Anapc10, Angpt2, Ankrd13a, Ankrd40, Ankrd9, Ano1, Ano10, Anp32b, Ap1s1, Ap2a1, Ap2s1, Ap3b1, Ap3b2, Ap3d1, Ap3s1, Apeh, Apex1, Api5, Apobec3, Apold1, Apoo, Aqp1, Aqp11, Aqr, Arfrp1, Arhgap28, Arhgdib, Arhgef10, Arhgef7, Arl6ip1, Arpc1b, Arpc2, Arpc3, Arpc5l, Arsb, Atp11a, Atp1b3, Atp2b2, Atp5f1a, Atp5f1c, Atp5f1e, Atp5me, Atp5mc1, Atp5mc3, Atp5mf, Atp5mg, Atp5mk, Atp5pb, Atp5pd, Atp5pf, Atp5po, Atp6ap1, Atp6v0b, Atp6v0e1, Atp6v1e1, Atp6v1h, Atpaf2, Atxn10, Aurkaip1, Azi2, Azin1, B3gnt2, B4galnt1, B4galt1, Baalc, Banf2, Batf3, Bcap29, Bckdhb, Bcr, Best4, Bet1, Bnip2, Bola3, Bop1, Bri3bp, Brix1, Brms1l, Btbd10, Btd, Bub3, Bud31, Bzw1, C1qbp, C1qtnf5, C2cd2, C2cd4b, C2cd5, Cacna1i, Calm1, Calm2, Calr, Calu, Capg (PMID 30047161)
- Capn7, Capns1, Capza1, Capza2, Capzb, Casp3, Casp7, Cbx5, Cbx8, Ccdc124, Cfap45, Ccdc25, Ccdc47, Ccdc6, Ccnd1, Ccnd3, Ccne1, Ccny, Ccnyl1, Noct, Cct8, Cd151, Cd300le, Cd3g, Cd81, Cd82, Cd93, Cdc37l1, Cdc42, Cdc42bpb, Cdc42ep1, Cdc6, Cdk2ap1, Cdk2ap2, Cdkn1a, Cdkn2b, Cdr2, Celsr1, Cenpl, Cenpn, Cenpu, Cep55, Cep76, Cerk, Cetn2, Cfl1, Cfp, Chaf1a, Chchd1, Chchd2, Chd1l, Chid1, Chmp3, Chpf, Chpf2, Chst1, Chst2, Cib1, Cilp, Cinp, Cisd2, Cklf, Ckmt1, Clcn3, Clcn4, Clec14a, Clec1b, Cln5, Cln8, Clpb, Clrn2, Cltc, Cmtr1, Cnih4, Cnn2, Col11a1, Col16a1, Col18a1, Col4a2, Commd1, Commd10, Commd2, Commd3, Commd7, Commd8, Comtd1, Copa, Copb2, Copg1, Cops3, Cops5, Coq10b, Coq3, Coq7, Coro1c, Coro2b, Coro7, Cox16, Cox17, Cox5b, Cox6a1, Cox6b2, Cox7a2, Cox7b, Cox8a, Cpox, Cpsf2, Crat, Crb3, Creb3l2, Crem, Crlf1, Crlf2, Cry1, Cse1l, Csn1s1, Csnk1d, Csnk1e, Csrnp1, Ctbp1, Ctbs, Cthrc1, Ctps1, Ctsh, Cttn, Cuedc2, Cux2, Cxcl16, Cyb561, Cyb561d2, Cyc1, Cycs, Cyp20a1, Cyp51, Ccn1, Dab2ip, Dad1, Dagla, Dazap2, Dbnl, Dcaf13, Dctn5, Dcun1d5, Dda1, Ddx1, Ddx21, Ddx39a, Ddx54, Decr1, Defb11 (PMID 30047161)
- Dera, Dhfr, Dhodh, Dhps, Dlg5, Dlst, Dnaja2, Dnaja4, Dnajb11, Dnajc16, Dnajc19, Dnajc5, Dnajc8, Dnm2, Dnph1, Dph1, Dph3, Dph6, Dpm1, Dpm3, Dpy30, Dram1, Dstn, Dtx2, Dtymk, Dusp1, Dusp16, Dusp3, Dusp6, Dync1i1, Dync1li2, Dynll1, E2f3, Eaf1, Ece1, Ecsit, Edf1, Ednrb, Efhd1, Efhd2, Ehd1, Ehd4, Eid2, Eif2b2, Eif2b3, Eif2s1, Eif2s2, Eif4a1, Eif4a3, Eif4e, Eif4e2, Eif4g2, Eif5a, Elavl1, Elf3, Elf5, Eln, Elovl2, Elp5, Eme2, Emg1, Emid1, Emp1, Emx1, Eng, Eno1, Entpd3, Entpd5, Epb41l2, Epha2, Epn3, Eral1, Erap1, Ercc3, Erg, Ergic1, Erh, Erlin1, Erp29, Erp44, Esam, Esco2, Esrra, Etf1, Etv3, Eva1a, Eva1c, Exoc3l4, Ext1, F2rl1, Fads1, Faf2, Fam120b, Niban1, Retreg1, Fam167b, Gask1b, Fam20b, Dipk1c, Sack1d, Fam91a1, Ciao2a, Ciao2b, Fanca, Fanci, Fastkd1, Fastkd2, Fat1, Fbl, Fbn1, Fbxl15, Fbxo42, Fcer1g, Fdps, Fdx1, Fem1b, Fen1, Fermt2, Fez2, Fhl2, Fhod1, Filip1l, Fkbp1a, Flt1, Focad, Foxd4, Foxf1, Foxi2, Foxk2, Fpgs, Fstl1, Ftsj3, Fuca1, Fuca2, Furin, Fxyd2, Fxyd5, G6pc3, Gal3st4, Gale, Galk1, Galk2, Galnt1, Gamt, Gars1, Gas7, Gatad1, Gatad2a, Gatm, Gba1 (PMID 30047161)
- Gclc, Gcn1, Gcnt2, Gcnt3, Gcsh, Gdi1, Gemin4, Gemin6, Gemin7l1, Gfm1, Ginm1, Gins4, Git1, Gjb2, Gjc1, Gjc2, Gla, Glb1, Glg1, Gli2, Glod5, Glrx, Glrx2, Glrx3, Gltp, Glud1, Gmcl1, Gmds, Gmfb, Gmfg, Gmppa, Gmppb, Gnai3, Gnb1, Gng7, Gng8, Gorasp2, Gp1bb, Gp9, Gpaa1, Gpatch11, Gpihbp1, Gpn1, Gpr176, Gpx1, Gpx7, Gramd1b, Grhl1, Grina, Haspin, Gtf2b, Gucy1a1, Gucy1b2, Gusb, Gzma, H2az1, H2bc14, H3c1, H4c1, Hat1, Haus4, Hbz, Hccs, Hdac1, Hdac3, Hdac6, Hdgfl2, Hdgfl3, Hes7, Hexa, Heyl, Higd1b, Hint1, Hip1, Hist1h4a, H2ac21, Hmgb1, Hmgcl, Hmgcr, Hmox1, Jpt1, Jpt2, Hnrnpf, Hpdl, Hprt1, Hps1, Hras, Hspa4, Hspbp1, Hspd1, Hspe1, Htra1, Hyal1, Hyal2, Icam2, Idh2, Ier2, Ier3, Ifi30, Ifit2, Ift43, Igf2r, Il11, Il18bp, Il2rb, Il2rg, Il34, Ilk, Immt, Impa1, Inpp4a, Inpp4b, Inpp5d, Ints10, Ints2, Ipo11, Ipo7, Iqgap1, Iqgap2, Irf5, Isca1, Isca2, Itga1, Itga4, Itga9, Itgb1, Itih3, Itm2b, Itpa, Itpripl2, Jag2, Jagn1, Jmjd7, Jtb, Jund, Kansl2, Kat5, Kcne3, Kcnk1, Kctd10, Kctd3, Kctd5, Kctd6, Kdelr3, Kdm8, Kdr, Khsrp, Kif15, Kif20b, Kif5b (PMID 30047161)

Compound: Propylthiouracil (MeSH D011441)
